Possible Homo sapiens genes, matched automatically to the figure's text: FLT1, FGF2, VEGFB, PIGF, NRP1, KDR, ITGAV, CRK, CSK, RAF1, NOS3

Caption: Tyrosine kinase (TYK) targeting growth factor and proliferation pathways. Regulation of endothelial cell functions (migration, proliferation, vascular permeability, remodeling) is determined by the activity of protein kinases on the endothelium. Growth factor, angiogenesis/proliferation, and integrin pathways lead to a chain of events that ultimately produce changes in vascular permeability or remodeling. Thus, modulation with therapeutic agents such as statins and sorafenib corresponds to protein tyrosine kinase (PTK), which inhibits the RAS/RAF-1/MAPK pathway, and vascular endothelium growth factor receptor-2 (VEGFR-2) (KDR) blocker prevents vascular remodeling and proliferation. Statins have also been shown to modulate integrin signaling and VEFGR pathways to ultimately affect vascular function
Paper: Receptor Tyrosine Kinase Inhibitors in Rodent Pulmonary Hypertension. Liliana Moreno-Vinasco, et al. Adv Exp Med Biol. ;661:419-434. PMC3736724, F1
Pathway figure: Tyrosine kinase (TYK) targeting growth factor and proliferation pathways
